Organism: Homo sapiens

Complexes listed under this subunit:
- [this subunit] x2 [PDB; PDB:4qn9, PDB:8p90, PDB:8pc4, PDB:8p96]

Subunit: NAPEPLD